Enzyme: cikA
Species: Synechococcus elongatus
Database: iPTMnet
Note: the organism is that of the substrates

Substrates (phosphorylation sites) (1):
- cikA: H393 (UniProt); PMID 12626498
